Causal activity model. Organism: Xenopus laevis.

1. histone H3K4 methyltransferase activity, enabled by kmt2d.L [morpholino experiment: PMID 31813957]
   occurs in: cytoplasm (part of migratory neural crest cell) [PMID 31813957]
   part of: neural crest cell differentiation (part of neural crest cell migration) [PMID 31813957]

Gene products: kmt2d.L

Model: XB-ART-56551: The histone methyltransferase KMT2D, mutated in Kabuki syndrome patients, is required for neural crest cell formation and migration.PMID:31813957